# CYP46A1
Organism: Homo sapiens
Identifier: Q9Y6A2
Protein name: Cholesterol 24-hydroxylase

Regulation collected from pathway and interaction resources:
- SP3 (Transcription factor Sp3) induces transcription of CYP46A1 [HOCOMOCO, TRRUST, DoRothEA confidence C; PMID 20930312]

Intercellular roles and location: intracellular, receptor, transmembrane